MNXR188088: reaction in the MetaNetX namespace

Reaction: a beta-D-galactosyl-(1<->1')-N-acylsphing-4-enine [side 1] = a beta-D-galactosyl-(1<->1')-N-acylsphing-4-enine [side 2]
Mass and charge balanced. Transport between compartments.
Compounds:
- a beta-D-galactosyl-(1<->1')-N-acylsphing-4-enine (MNXM1364157; chebi:18390), C25H46NO8*, charge 0, SMILES [*]C(=O)N[C@@H](CO[C@@H]1O[C@H](CO)[C@H](O)[C@H](O)[C@H]1O)[C@H](O)/C=C/CCCCCCCCCCCCC

The same reaction in each source database:
- Rhea 38899: a beta-D-galactosyl-(1<->1')-N-acylsphing-4-enine(out) = a beta-D-galactosyl-(1<->1')-N-acylsphing-4-enine(in)
